PAFAH1B2 (Homo sapiens): relations recorded in HumanCyc
The pairs below are inferred automatically from reactions and complexes. Any citations are for those, not for the pair itself.

PAFAH1B2 catalyses a step that follows the step catalysed by LPCAT1; LPCAT2.
PAFAH1B2 catalyses a step that precedes the step catalysed by ACSS1; ACSS2 [PMID 7669037, 8028668, 8955149, 10843999, 12623130]; ACSS3; LPCAT1; LPCAT2.
PAFAH1B2 controls consumption of 2-acetyl-1-alkyl-sn-glycero-3-phosphocholine [PMID 7669037, 8028668, 8955149].
PAFAH1B2 controls production of 1-alkyl-sn-glycero-3-phosphocholine [PMID 7669037, 8028668, 8955149]; acetate [PMID 7669037, 8028668, 8955149].
PAFAH1B2 is in a complex with PAFAH1B1; PAFAH1B3.